MOCO_RNA_motif regulon
Vibrio splendidus LGP32, RegPrecise 3

Biological process: Molybdopterin biosynthesis; Molybdenum homeostasis
Effector: Molybdenum
Regulator family: RF01055
Regulog: MOCO_RNA_motif - Vibrionales
Regulator type: RNA regulatory element
Size: 5 genes in 1 operons
Method: comparative genomics reconstruction; positions are relative to the first gene's start codon

Regulated operons:
Operon moaA-VS_0986-moaC-moaD-VS_0989
  Element: AGTTGCCATAACTCC... at -125 (score 88.7)
  moaA (VS_0985): Molybdenum cofactor biosynthesis protein MoaA
  VS_0986: Molybdenum cofactor biosynthesis protein MoaB
  moaC (VS_0987): Molybdenum cofactor biosynthesis protein MoaC
  moaD (VS_0988): Molybdenum cofactor biosynthesis protein MoaD
  VS_0989: Molybdenum cofactor biosynthesis protein MoaE
